# Splicing factor 1 (gene SF1, UniProt A2VDM7, BMDBP02532)

Organism: Bos taurus
Type: enzyme
General function: Cell cycle control, cell division, chromosome partitioning

## Associated metabolites
Zinc